Compound: Pelargonidin 3-O-sophoroside
KEGG compound C16305

## Properties
  Formula: C27H31O15
  Exact mass: 595.1663
  Mol weight: 595.52

## Reactions
  Pelargonidin 3-O-glucoside + UDP-glucose <=> Pelargonidin 3-O-sophoroside + UDP (R07877, EC 2.4.1.297)

## Pathways
  Anthocyanin biosynthesis (map00942)

## Classification
  Lipids > PK  Polyketides > PK12 Flavonoids > PK1201 Anthocyanidins
  Phytochemical compounds > Flavonoids > Flavonoids > Anthocyanidins and anthocyanins
  Glycosides > O-glycosides > Anthocyanin glycosides > Glycosylated pelargonidin
  Dietary phytochemicals [br08012.html] > Flavonoids

## Cross-references
  PubChem: 47205613
  ChEBI: 134007
  LIPIDMAPS: LMPK12010018
  KNApSAcK: C00006636
  J-GLOBAL: J400.942H
